Complex: BAF complex
Species: Homo sapiens
Database: CORUM
Description: Beta-actin and BAF53 directly interact with BRG1 in the BAF complex. The actin subunit is required for optimal ATPase activity of BRG1. Since the authors did not specify SMARCD, we used isoform SMARCD1.
Synonyms: SWI/SNF complex A
Functions: DNA binding; nucleus; DNA topological change; positive regulation of DNA-templated transcription; chromosome organization
Purification: anti bait coimmunoprecipitation
Reference: PMID 9845365

Subunits (9):
- SMARCE1 (SWI/SNF related BAF chromatin remodeling complex subunit E1): SWI/SNF-related matrix-associated actin-dependent regulator of chromatin subfamily E member 1
- SMARCD1 (SWI/SNF related BAF chromatin remodeling complex subunit D1): SWI/SNF-related matrix-associated actin-dependent regulator of chromatin subfamily D member 1
- ACTL6A (actin like 6A): Actin-like protein 6A
- ARID1A (AT-rich interaction domain 1A): AT-rich interactive domain-containing protein 1A
- SMARCB1 (SWI/SNF related BAF chromatin remodeling complex subunit B1): SWI/SNF-related matrix-associated actin-dependent regulator of chromatin subfamily B member 1
- SMARCC2 (SWI/SNF related BAF chromatin remodeling complex subunit C2): SWI/SNF complex subunit SMARCC2
- SMARCA4 (SWI/SNF related BAF chromatin remodeling complex subunit ATPase 4): Transcription activator BRG1
- SMARCC1 (SWI/SNF related BAF chromatin remodeling complex subunit C1): SWI/SNF complex subunit SMARCC1
- ACTB (actin beta): Actin, cytoplasmic 1
